Dot1l: innate immunity interactions
Curated in InnateDB. Organism: Mus musculus.

- Stat4 interacts with Dot1l (transcriptional regulation; Dot1l dna). chromatin immunoprecipitation array, CD4-positive helper T cell, PMID 19710469